Compound: Adenine in mRNA
KEGG compound C21844

Properties
  Formula: C10H14N5O7P(C5H8O6PR)n(C5H8O6PR)n

Reactions
  S-Adenosyl-L-methionine + Adenine in mRNA <=> S-Adenosyl-L-homocysteine + N6-Methyladenine in mRNA (R12011, EC 2.1.1.348)

Comment
  Generic compound in reaction hierarchy

Cross-references
  PubChem: 375580937
